Ethanolamine degradation in Fusobacterium nucleatum subsp. nucleatum (strain ATCC 25586 / DSM 15643 / BCRC 10681 / CIP 101130 / JCM 8532 / KCTC 2640 / LMG 13131 / VPI 4355)

Class: Amine and polyamine degradation

Member: Ethanolamine ammonia-lyase small subunit, gene eutC (FN0080), UniProt Q8RH35, EC 4.3.1.7
  ethanolamine = acetaldehyde + NH4(+) [RHEA:15313]
  Cofactors: adenosylcob(III)alamin
  Location: Bacterial microcompartment
  Function: Catalyzes the deamination of various vicinal amino-alcohols to oxo compounds. Allows this organism to utilize ethanolamine as the sole source of nitrogen and carbon in the presence of external vitamin B12.
  Evidence for the pathway: by sequence model
